References for The Cyclodextrin Porin (CDP) Family (TC 1.B.26)
============================================================

Bhamidimarri, S.P., J.D. Prajapati, B. van den Berg, M. Winterhalter, and U. Kleinekathöfer. (2016). Role of Electroosmosis in the Permeation of Neutral Molecules: CymA and Cyclodextrin as an Example. Biophys. J. 110: 600-611.
Orlik, F., C. Andersen, C. Danelon, M. Winterhalter, M. Pajatsch, A. Böck, and R. Benz. (2003). CymA of Klebsiella oxytoca outer membrane: binding of cyclodextrins and study of the current noise of the open channel. Biophys. J. 85: 876-885.
Pajatsch, M., C. Anderson, A. Mathes, A. Böck, R. Benz and H. Engelhardt. (1999). Properties of a cyclodextrin-specific, unusual porin from Klebsiella oxytoca. J. Biol. Chem. 274: 25159-25166.